Possible Homo sapiens genes, matched automatically to the figure's text: CALCOCO1, GABPA, NFE2L2, KEAP1, MAF, MAFA, MAFB, MAFF, MAFG, MAFK, SLCO6A1, GSTK1, GSTA1, GSTA2, GSTA3, GSTA4, GSTA5, GSTM1, GSTM2, GSTM3, GSTM4, GSTM5, GSTO1, GSTO2, GSTP1, GSTT1, GSTT2, GSTZ1, GSTT2B, GPX1, GPX2, GPX3, GPX4, GPX5, GPX6, GPX7, GPX8, HMOX1

Caption: Schematic presentation of the Nrf2 pathway. When oxidants, such as ROS, RNS and dietary phytochemical compounds react with redox reactive cysteines in Keap1, Nrf2 will be released from Keap1, allowing Nrf2 to be translocated into the nucleus. In the nucleus, Nrf2 dimerizes with Maf protein and bind to ARE, which is located in the promoter of the phase II and antioxidative genes, triggering the transcription of ARE-regulated genes. Nuclear factor erythroid 2-related factor 2 (Nrf2); Kelch-like ECH-associated protein 1 (Keap1); musculoaponeurotic fibrosarcoma (Maf); antioxidant response element (ARE); NAD(P)H:quinone oxidoreductase 1 (NQO1); glutathione S-transferase (GST); glutathione peroxidase (GPX); heme oxygenase-1 (HO-1).
Paper: Cocoa Bioactive Compounds: Significance and Potential for the Maintenance of Skin Health. Giovanni Scapagnini, et al. Nutrients. 2014 Aug;6(8):3202-3213. PMC4145303, F2
Pathway figure: Schematic presentation of the Nrf2 pathway
